A biochemical reaction

Equation:
Trimethylamine + NADPH + H+ + Oxygen <=> Trimethylamine N-oxide + NADP+ + H2O

Compounds:
  H2O (C00001, H2O)
  NADPH (C00005, C21H30N7O17P3)
  NADP+ (C00006, C21H29N7O17P3)
  Oxygen (C00007, O2)
  H+ (C00080, H)
  Trimethylamine (C00565, C3H9N)
  Trimethylamine N-oxide (C01104, C3H9NO)

Substrate-product pairs:
  NADPH / NADP+ (RC00001)
  Trimethylamine / Trimethylamine N-oxide (RC00058)

Pathways:
  Methane metabolism (map00680)
  Metabolic pathways (map01100)
  Microbial metabolism in diverse environments (map01120)

This reaction is N,N,N-trimethylamine,NADPH:oxygen oxidoreductase (N-oxide-forming).
KEGG reaction R05623

Enzymes:
  trimethylamine monooxygenase (EC 1.14.13.148)

Orthologs:
  trimethylamine monooxygenase (tmm, K18277)

Cross-references:
  RHEA: 31982
